Escherichia coli K-12 MG1655: enzymatic reactions outside pathways, EC 1.13

Source: EcoCyc

Reactions:
- L-dopa + oxygen => H+ + 4,5-seco-dopa (EC 1.13.11.29; RXN-8460)
   enzyme: 4,5-DOPA dioxygenase extradiol, encoded by ygiD (b3039); Km L-dopa 7900 µM; kcat L-dopa 0.00283333 /s; evidence: experimental, PMID 23666480
- quercetin + oxygen => 2-protocatechuoylphloroglucinolcarboxylate + carbon monoxide (EC 1.13.11.24; QUERCETIN-23-DIOXYGENASE-RXN)
   enzyme: quercetin 2,3-dioxygenase, encoded by yhhW (b3439); inhibited by o-phenanthroline, kojic acid, diethyldithiocarbamate; evidence: experimental, PMID 15951572
